Relations of Homo sapiens PRDX1 in Comparative Toxicogenomics Database, through Pathway Commons
Pathway Commons computed the links between genes from records about chemicals. Many just mean that two genes share a chemical or a treatment in the cited papers.

PRDX1 catalyses a step that precedes the step catalysed by GPX1 [PMID 8428933, 15184668]; GPX2 [PMID 8428933]; GSTP1 [PMID 15231573]; GSTZ1 [PMID 1846734]; IL1B [PMID 27517622]; MPO [PMID 34085520]; SOD1 [PMID 19243126]; SOD2 [PMID 22429591].
PRDX1 changes the state of AKT1 [PMID 30296409]; ALB [PMID 23246481]; AMY1A [PMID 32714076]; APP [PMID 22906069, 25211009]; AS3MT [PMID 27721063]; ATM [PMID 30296409]; ATP5PF [PMID 15949477, 27517622]; ATP7A [PMID 21242307]; ATP7B [PMID 21242307]; BCL2 [PMID 17136320, 27517622]; BECN1 [PMID 20525898]; BID [PMID 15799720, 16157298, 16647178, 19464277, 21431366, 23660334 and 1 more]; BRD4 [PMID 24759736]; CASP3 [PMID 9989825, 10936186, 12672908, 14505808, 14753751, 15242773 and 37 more]; CASP7 [PMID 34077701]; CASP9 [PMID 12626342, 15876423, 20878536, 25005833, 25108166, 29902531 and 2 more]; CAV1 [PMID 21705337, 25512378]; CAVIN1 [PMID 21705337]; CCL2 [PMID 18303122, 26766292, 33491125]; CCL21 [PMID 33491125]; CCL25 [PMID 33491125]; CCL26 [PMID 33491125]; CCL5 [PMID 21963154]; CD59 [PMID 12361925, 17045307]; CDH1 [PMID 18791180].
PRDX1 changes the state of CDH5 [PMID 24211779]; CDKN1A [PMID 29486183]; CEBPB [PMID 9378980]; CLU [PMID 21242307]; CTNNB1 [PMID 24211779]; CXCL1 [PMID 33491125]; CXCL5 [PMID 33491125]; CXCL6 [PMID 33491125]; CXCL8 [PMID 8969274, 15337792, 19706323, 20302854, 20457211, 24759736 and 2 more]; CYCS [PMID 20525898]; DKK4 [PMID 33491125]; EDN1 [PMID 14623829, 20021702]; EIF4E [PMID 9545260]; EIF4EBP1 [PMID 9545260, 30661989]; FGF2 [PMID 8849686]; FGFR1 [PMID 8849686]; FN1 [PMID 15086456]; HMGB1 [PMID 17513788]; HMOX1 [PMID 21552291]; HPRT1 [PMID 7508562, 22539617]; HSPA1A [PMID 17513788]; ICAM1 [PMID 28214884]; IKBKG [PMID 30296409]; IL18 [PMID 18951874]; IL1B [PMID 29274434].
PRDX1 changes the state of IL1R1 [PMID 16354686]; IL2 [PMID 22429591, 27517622]; IL22 [PMID 33491125]; IL6 [PMID 9378980, 10022265, 19457452, 19706323, 24759736, 26372664 and 3 more]; IL6ST [PMID 33491125]; KEAP1 [PMID 25742418]; LHB [PMID 33491125]; MAP2K7 [PMID 28939911]; MAP3K5 [PMID 28939911]; MDM2 [PMID 21552291]; MIF [PMID 33491125]; MMP2 [PMID 11929863, 15531749, 17561096, 27517622]; MMP9 [PMID 15531749]; MTOR [PMID 30296409]; MYD88 [PMID 16354686]; NFE2L2 [PMID 24866057, 29486183]; NFKB1 [PMID 9378980, 9973483, 10022265, 11961005]; NFKBIA [PMID 21347231]; NOS3 [PMID 19105596]; NOTCH1 [PMID 25108166]; PARP1 [PMID 14505808, 15228596, 15876423, 18977016, 19557877, 19815691 and 13 more]; PIK3C3 [PMID 20525898]; PRNP [PMID 19697239, 27517622]; PTK2 [PMID 11181820, 11329530, 12177198, 12472888, 12642403, 14505808 and 55 more]; RELA [PMID 9378980, 9973483, 10022265, 11961005, 24759736].
PRDX1 changes the state of SELE [PMID 28214884]; SIRT1 [PMID 25512378]; SOD1 [PMID 15096637, 15620721, 31162603]; SP1 [PMID 19105596]; SPP1 [PMID 33491125]; SREBF2 [PMID 18032389]; TNF [PMID 7539275, 11726202, 19926933, 23691207, 26766292, 31332898]; TNFRSF1A [PMID 15550384, 33491125]; TNFSF13B [PMID 33491125]; TP53 [PMID 15242773, 17136320, 21552291, 22886373, 27517622]; TRAF6 [PMID 16354686]; VCAM1 [PMID 28214884]; VDAC1 [PMID 20937774, 28343033]; VDAC2 [PMID 29229420]; VEGFA [PMID 19910455]; XBP1 [PMID 23885834].
PRDX1 controls consumption of diaziquone; diquat; ethanol [PMID 27517622]; paraquat.
PRDX1 controls production of hydrogen peroxide; reactive oxygen species [PMID 27517622].
PRDX1 has its expression controlled by FGF2 [PMID 37664457]; HRAS; NFE2L2 [PMID 21402726]; NOG [PMID 27188386]; PRDX4 [PMID 20446767].
PRDX1 has its state changed by ALDH2 [PMID 18232660, 25263579]; APP [PMID 17964426, 18232660]; AQP7 [PMID 11972053, 32406909]; AQP9 [PMID 11972053, 19341753, 32406909]; AS3MT [PMID 28537708, 32406909]; ATOX1 [PMID 14534351, 15359738, 32278528]; ATP7A [PMID 11350187, 14534351, 14985339, 15359738, 15467011, 15923132 and 6 more]; ATP7B [PMID 14534351, 15359738, 16549536, 24368744, 24522273, 32278528]; BGN [PMID 18232660, 35234341]; CA1 [PMID 14534351, 23720494]; CLDN3 [PMID 14534351, 15359738, 23053666]; CLDN4 [PMID 14534351, 15359738, 23053666]; CP [PMID 12572680, 18232660]; CTSL [PMID 23968587, 32406909]; EGF [PMID 1502195, 14534351]; FLOT1 [PMID 22669515, 25895662]; FLOT2 [PMID 22669515, 25895662]; GSTO1 [PMID 16930657, 32406909]; HSPA1B [PMID 14534351, 16513158]; IFNA1 [PMID 14534351, 16005709]; IFNA13 [PMID 14534351, 16005709]; IFNG [PMID 14534351, 19306086]; IL1A [PMID 1502195, 9278552, 14534351]; IL1B [PMID 1502195, 14534351]; IL6 [PMID 14534351, 16513158, 20471814, 21333594].
PRDX1 has its state changed by LEP [PMID 10965932, 14534351]; MCOLN1 [PMID 14534351, 20864526]; MIR182 [PMID 14534351, 22045813]; MIR183 [PMID 14534351, 22045813]; MIR96 [PMID 14534351, 22045813]; MTHFR [PMID 14534351, 15359738, 24583748]; NBDY [PMID 14534351, 23720494]; NGB [PMID 14534351, 19154338]; OGA; OTUB1 [PMID 18232660, 35234341]; PNP [PMID 12928150, 19248796, 32406909]; PPCDC [PMID 14534351, 23720494]; PSEN1 [PMID 14534351, 21239495]; SCO1 [PMID 14534351, 15359738, 21563821]; SCO2 [PMID 14534351, 15359738, 21563821, 23345593]; SELENBP1 [PMID 14534351, 15359738, 23720494]; SLC11A2 [PMID 14534351, 19306086]; SLC30A1 [PMID 14534351, 18615482]; SLC30A2 [PMID 14534351, 17065149, 17126599, 17349999, 19494234, 19496757]; SLC30A3 [PMID 14534351, 17349999]; SLC30A5 [PMID 14534351, 17234632]; SLC30A8 [PMID 14534351, 16984975]; SLC31A1 [PMID 14534351, 15359738, 25594011, 32278528]; SLC31A2 [PMID 14534351, 15359738, 24522273]; SLC39A1 [PMID 11301334, 12888280, 14525987, 14534351, 15322118, 17126599 and 1 more].
PRDX1 has its state changed by SLC39A4 [PMID 12801924, 14534351, 14709598, 15322118, 17126599, 17202136]; SLC39A6 [PMID 12839489, 14534351, 17126599, 18272141]; SLC39A8 [PMID 14534351, 18390834]; SLC7A11 [PMID 18232660, 35234341]; SLCO1B1 [PMID 16479312, 32406909]; SMIM1 [PMID 14534351, 15359738, 23720494]; TNF [PMID 7532385, 14534351, 16513158, 19306086]; TRPM7 [PMID 14534351, 30770447]; TRPV5 [PMID 14534351, 23968883]; TRPV6 [PMID 14534351, 21146870].
PRDX1 is affected by (+)-catechin [PMID 24763279]; (S)-naringenin [PMID 27838343]; 1-chloro-2,4-dinitrobenzene [PMID 18789312]; 17beta-estradiol [PMID 22574217]; 17beta-hydroxy-17-methylestra-4,9,11-trien-3-one [PMID 17010196]; 2,2',4,4'-Tetrabromodiphenyl ether [PMID 26808241]; 2-amino-14,16-dimethyloctadecan-3-ol [PMID 32044396]; 3,3',5,5'-tetrabromobisphenol A [PMID 30098271]; 4-hydroxynon-2-enal; 9,10-phenanthroquinone [PMID 32493877]; Arsenic [PMID 19945496, 25304211, 29247444, 33736254]; Arsenic Trioxide [PMID 17961207, 20458559, 26976014]; CH-223191 [PMID 28655636]; Copper; Cuprizon [PMID 34122009]; Glucose [PMID 32942007]; Gold [PMID 36057382]; Lactic Acid [PMID 30851411]; Nonylphenol [PMID 16054331]; Resveratrol [PMID 24802182]; Siomycin A [PMID 27517622]; Tomentosin [PMID 30917517]; Zinc deficiency; acrolein [PMID 19135121]; acrylamide [PMID 17961207, 32763439].
PRDX1 is affected by aflatoxin B1 [PMID 30157460]; all-trans-retinoic acid [PMID 12875902, 16054129, 21934132, 33167477]; amiodarone [PMID 36586010]; antimonite [PMID 32076005]; arsenite(3-) [PMID 32076005, 32406909]; artenimol; asbestos [PMID 22537621]; atrazine [PMID 22378314, 25275270]; azoxystrobin [PMID 33512557]; benzo[a]pyrene [PMID 15034205, 17292933, 22228805, 26001963, 27901495, 31255691 and 1 more]; bisphenol A [PMID 24909818, 35999755, 37567409]; butyric acid [PMID 34581912]; cadmium atom [PMID 16440303, 33040242, 35301059, 37325564]; cadmium dichloride [PMID 16440303, 17327700, 17961207, 18804290, 20061341, 21699967 and 5 more]; calcitriol [PMID 12875902]; calycosin [PMID 24455688]; cerium trichloride [PMID 28954213]; chloropicrin [PMID 26352163]; chromium(6+) [PMID 19703554]; cisplatin [PMID 22023808, 25450742, 27392435]; clozapine [PMID 34122009]; cobalt dichloride [PMID 22339908]; copper(II) chloride [PMID 17211630]; cumene hydroperoxide [PMID 11295360]; dibenzo[a,l]pyrene [PMID 25908611, 31255691].
PRDX1 is affected by dicrotophos [PMID 28302478]; diethyl maleate [PMID 9506838]; disodium selenite [PMID 18175754]; dorsomorphin [PMID 27188386]; doxorubicin [PMID 21463615, 22016648, 29803840]; enzyme inhibitor [PMID 23301498]; ethanol [PMID 20621659]; frenolicin B; hexadecanoic acid [PMID 33736254]; hydrogen peroxide [PMID 11295360, 18598687, 20044591]; hydroquinone [PMID 15452088]; indole-3-methanol [PMID 29992829]; ivermectin [PMID 32959892]; lead(0) [PMID 28903495]; lipopolysaccharide [PMID 31059760]; mercury dibromide [PMID 26272509, 27188386]; methotrexate [PMID 21678067]; methylmercury chloride [PMID 17961207, 20061341, 20181659, 23458150, 26976014, 28001369 and 1 more]; nickel atom [PMID 23195993]; obeticholic acid [PMID 27939613]; oleanolic acid [PMID 20100471]; p-chloromercuribenzoic acid [PMID 26272509, 27188386]; paracetamol [PMID 25704631, 31059760]; paraquat [PMID 11697128, 21402726, 22996356, 32680482]; phenylmercury acetate [PMID 26272509, 27188386].
PRDX1 is affected by picoxystrobin [PMID 33512557]; potassium dichromate [PMID 11678601, 18332044]; quartz [PMID 27917503]; quercetin [PMID 17292933, 22996356]; retinoid [PMID 28886987]; ribonucleotide; rotenone [PMID 33512557]; silicon dioxide [PMID 25895662]; sodium arsenate [PMID 9506838, 11796722, 12745069]; sodium arsenite [PMID 15899475, 16322246, 27306194, 28229933, 28336213, 29361514 and 1 more]; streptozocin; sulforaphane [PMID 23174481, 27306194, 31838189]; tert-butyl hydroperoxide [PMID 11295360, 20100471]; titanium dioxide [PMID 21439344]; trichostatin A [PMID 19294695]; triclosan [PMID 30510588]; triphenyltin analog [PMID 31634547]; troglitazone [PMID 19631733]; tunicamycin [PMID 29453283]; valproic acid [PMID 23179753, 28001369]; vorinostat [PMID 17593366, 20543569]; zinc pyrithione [PMID 21424779].
PRDX1 is in a complex with G3BP1.